Olfr870 (MGI:MGI:3030704)
Organism: Mus musculus
Type: Gene Ontology causal activity model

Annotated activities:
- Or8b12i acts causally upstream of or within G protein-coupled receptor signaling pathway [PMID 14611657]
- Or8b12i acts causally upstream of or within sensory perception of smell [PMID 14611657]
- Or8b12i has olfactory receptor activity [PMID 14611657]
Other statements:
- Or8b12i (located in membrane) [PMID 14611657]